Equation: trypanothione + NADP(+) = trypanothione disulfide + NADPH + H(+)
Left side:
- trypanothione [trypanothione(1+)]: CHEBI:58290; formula C27H50N9O10S2, charge 1; SMILES [NH3+][C@@H](CCC(=O)N[C@@H](CS)C(=O)NCC(=O)NCCCC[NH2+]CCCNC(=O)CNC(=O)[C@H](CS)NC(=O)CC[C@H]([NH3+])C(=O)[O-])C(=O)[O-]
- NADP(+) [NADP(3−)]: CHEBI:58349; formula C21H25N7O17P3, charge -3; SMILES NC(=O)c1ccc[n+]([C@@H]2O[C@H](COP(=O)([O-])OP(=O)([O-])OC[C@H]3O[C@@H](n4cnc5c(N)ncnc54)[C@H](OP(=O)([O-])[O-])[C@@H]3O)[C@@H](O)[C@H]2O)c1
Right side:
- trypanothione disulfide [trypanothione disulfide(1+)]: CHEBI:58661; formula C27H48N9O10S2, charge 1; SMILES [NH3+][C@@H](CCC(=O)N[C@H]1CSSC[C@H](NC(=O)CC[C@H]([NH3+])C(=O)[O-])C(=O)NCC(=O)NCCC[NH2+]CCCCNC(=O)CNC1=O)C(=O)[O-]
- NADPH [NADPH(4−)]: CHEBI:57783; formula C21H26N7O17P3, charge -4; SMILES NC(=O)C1=CN([C@@H]2O[C@H](COP(=O)([O-])OP(=O)([O-])OC[C@H]3O[C@@H](n4cnc5c(N)ncnc54)[C@H](OP(=O)([O-])[O-])[C@@H]3O)[C@@H](O)[C@H]2O)C=CC1
- H(+) [hydron]: CHEBI:15378; formula H, charge 1; SMILES [H+]
Reaction SMILES (left to right): [NH3+][C@@H](CCC(=O)N[C@@H](CS)C(=O)NCC(=O)NCCCC[NH2+]CCCNC(=O)CNC(=O)[C@H](CS)NC(=O)CC[C@H]([NH3+])C(=O)[O-])C(=O)[O-].NC(=O)C1=CC=C[N+]([C@@H]2O[C@H](COP(=O)([O-])OP(=O)([O-])OC[C@H]3O[C@@H](N4C=NC5=C4N=CN=C5N)[C@H](OP(=O)([O-])[O-])[C@@H]3O)[C@@H](O)[C@H]2O)=C1>>[NH3+][C@@H](CCC(=O)N[C@H]1CSSC[C@H](NC(=O)CC[C@H]([NH3+])C(=O)[O-])C(=O)NCC(=O)NCCC[NH2+]CCCCNC(=O)CNC1=O)C(=O)[O-].NC(=O)C1=CN([C@@H]2O[C@H](COP(=O)([O-])OP(=O)([O-])OC[C@H]3O[C@@H](N4C=NC5=C4N=CN=C5N)[C@H](OP(=O)([O-])[O-])[C@@H]3O)[C@@H](O)[C@H]2O)C=CC1.[H+]
Status: approved, chemically balanced.

Enzymes curated in Swiss-Prot (5 proteins, 5 organisms):
- Crithidia fasciculata: TPR (P39040)
- Leishmania donovani: TPR (P39050)
- Trypanosoma brucei brucei: TPR (P39051)
- Trypanosoma congolense: TPR (P13110)
- Trypanosoma cruzi: TPR (P28593)

Literature: PMID:7548022, PMID:8771196, PMID:15299452, PMID:9986706

Enzyme classification: EC 1.8.1.12, trypanothione-disulfide reductase
Gene Ontology function: GO:0015042 trypanothione-disulfide reductase (NADPH) activity
Cross-references: MetaCyc 1.8.1.12-RXN; KEGG R03821
Rhea entry RHEA:16757.
